Glycogen synthase kinases in model and crop plants – From negative regulators of brassinosteroid signaling to multifaceted hubs of various signaling pathways and modulators of plant reproduction and yield
Glycogen synthase kinases in model and crop plants – From negative regulators of brassinosteroid signaling to multifaceted hubs of various signaling pathways and modulators of plant reproduction and yield. Karolina Zolkiewicz, et al. Front Plant Sci. 2022;13:939487. PMC9335153, F6

Influence of GSKs on proteins participating in various developmental, hormonal, and stress response pathways (continuation). Green arrows indicate stimulation, whereas red lines with the bullet points represent suppression. Solid circles containing the letter “P” denote phosphorylation events. Positive and negative effects of the phosphorylations on the target proteins are represented by green and red arrows, respectively. Detailed description is given in the text. ATG8, Autophagy8; RD26, Responsive to Desiccation26; TINY, transcription factor; DSK2, Dominant Suppressor of KAR2; PUB40, Plant U-Box40 ubiquitin ligase; SnRK2, Sucrose non-fermenting1-Related protein Kinase2; ABI5, Abscisic acid Insensitive5; AKSs, ABA-responsive Kinase Substrates; UPB1, UPBEAT1; GLK1, GOLDEN2-like1; G6PD, Glucose-6-phosphate dehydrogenase; BZR1, Brassinazole-resistant1; LIC, Leaf and Tiller Angle Increased Controller; DLT, DWARF and Low-Tillering; RLA1, Reduced Leaf Angle1; OFP, Ovate Family Protein; JAZ4, Jasmonate ZIM-Domain4; MYC2, Myelocytomatosis2 transcription factor; WRKY53, Trp-Arg-Lys-Tyr domain transcription factor53; SOS2, Salt Overly Sensitive protein kinase2; NSP, Nodulation Signaling Pathway transcription factor.

Possible Homo sapiens genes, matched automatically to the figure's text: UPB1, SOS2
